Ribonucleoside-Triphosphates (cpd28109) in ModelSEED biochemistry

formula C5H9O13P3R, charge -3; SMILES *[C@@H]1O[C@H](COP(=O)([O-])OP(=O)([O-])OP(=O)([O-])O)[C@@H](O)[C@H]1O

Synonyms: a ribonucleoside triphosphate; an NTP

MetaCyc Ribonucleoside-Triphosphates

Formed in:
- H2O + Deoxy-Ribonucleoside-Triphosphates + Ox-Thioredoxin <=> Red-Thioredoxin + Ribonucleoside-Triphosphates (rxn17147, EC 1.17.4.2)
- ATP + Ribonucleoside-Diphosphates <=> ADP + Ribonucleoside-Triphosphates (rxn20458, EC 2.7.4.6)
- H+ [outside] + Ribonucleoside-Triphosphates [outside] <=> H+ [inside] + Ribonucleoside-Triphosphates [inside] (rxn58884)
Consumed in:
- 2 H+ + Reduced-flavodoxins + Ribonucleoside-Triphosphates <=> H2O + Deoxy-Ribonucleoside-Triphosphates + Oxidized-flavodoxins (rxn20783)
- Formate + H+ + Ribonucleoside-Triphosphates <=> H2O + CO2 (rxn43064)
- Ribonucleoside-Triphosphates + Single-Stranded-DNAs <=> 2 PPi + ssDNA-RNA-primer-hybrid (rxn44535, EC 2.7.7.af)
- Ribonucleoside-Triphosphates + Single-Stranded-DNAs <=> PPi + ssDNA-RNA-primer-hybrid (rxn57244)